probable permease of ABC transporter (PA2914)

Organism: Pseudomonas aeruginosa PAO1
Location: Cytoplasmic Membrane
Specific function: transporter activity

Gene Ontology
Component: membrane
Function: transporter activity